Caption: Summary of the benzoxazinoid metabolic pathway as well as the relative expression levels and patterns of key genes in the hybrids. Genes with the associated EC number are provided. Accessions encode the differentially accumulated proteins identified in this study. BX1, benzoxazinless1; BX2 to BX5, cytochrome P450 enzymes; BX8 and BX9, UDP-glucosyltransferases; BX6, dioxygenase; BX7, O-methyltransferase; and DIBOA, 2,4-dihydroxy-2H-1,4-benzoxazin-3(4 H)-one.
Paper: Proteomic analysis reveals that auxin homeostasis influences the eighth internode length heterosis in maize (Zea mays). Yongqiang Chen, et al. Sci Rep. 2018;8:7159. PMC5940786, Figure 7
Pathway figure: Summary of the benzoxazinoid metabolic pathway as well as the relative expression levels and patterns of key genes in the hybrids
